Pathway: L-rhamnose degradation
Organism: Escherichia coli O127:H6 (strain E2348/69 / EPEC)

Class: Carbohydrate degradation

Sub-pathway: glycerone phosphate from L-rhamnose
Step 1 of 3: L-rhamnose isomerase, gene rhaA (E2348C_4208), UniProt B7UNM4, EC 5.3.1.14
  L-rhamnopyranose = L-rhamnulose [RHEA:23160]
  Cofactors: Mn(2+)
  Location: Cytoplasm
  Evidence for the pathway: by sequence model
Step 2 of 3: Rhamnulokinase, gene rhaB (E2348C_4209), UniProt B7UNM5, EC 2.7.1.5
  L-rhamnulose + ATP = L-rhamnulose 1-phosphate + ADP + H(+) [RHEA:20117]
  Cofactors: Mg(2+)
  Evidence for the pathway: by sequence model
Step 3 of 3: Rhamnulose-1-phosphate aldolase, gene rhaD (E2348C_4207), UniProt B7UNM3, EC 4.1.2.19
  L-rhamnulose 1-phosphate = (S)-lactaldehyde + dihydroxyacetone phosphate [RHEA:19689]
  Cofactors: Zn(2+)
  Location: Cytoplasm
  Evidence for the pathway: by sequence model
